Automatic matches of the figure's words to Homo sapiens gene names (unchecked): PGF, COX8A, CPOX, COX5A, COX5B, COX6C, COX7C, COX4I1, COX4I2, COX6A1, COX6A2, COX6B1, COX6B2, COX7A1, COX7A2, COX7B, COX7B2, COX8C, KRAS, NRAS, VEGFA, VEGFB, VEGFC, VEGFD, MAPK1, MAPK3, MAPK11, MAPK12, MAPK13, MAPK14, MAPK8, MAPK9, MAPK10, EPHB2, FOS, FOSB, JUN, JUNB, JUND

Caption: Regulation of angiogenesis by KRAS mutations. Angiogenesis plays a pivotal role in tumor progression, metastasis, and chemotherapy resistance. KRAS mutation promotes angiogenesis through the release of multiple molecules, including VEGF, PGF, PG, and integrin, which can influence endothelial cells and the formation of blood vessels. In addition, activation of the MARK-ERK-AP-1 pathway indirectly facilitates angiogenesis by promoting VEGF. (→promote; --| inhibit)
Paper: Impact of KRAS mutation on the tumor microenvironment in colorectal cancer. Yiru Zhou, et al. Int J Biol Sci. 2024;20(5). PMC10929194, F6
Pathway figure: Angiogenesis by KRAS mutations
